Organism: Chromohalobacter israelensis (strain ATCC BAA-138 / DSM 3043 / CIP 106854 / NCIMB 13768 / 1H11) (Chromohalobacter salexigens)

Sub-pathway: L-valine from pyruvate
Step 2 of 4: Ketol-acid reductoisomerase (NADP(+)), gene ilvC (Csal_0504), UniProt Q1R092, EC 1.1.1.86
  (2R)-2,3-dihydroxy-3-methylbutanoate + NADP(+) = (2S)-2-acetolactate + NADPH + H(+) [RHEA:22068]
  (2R,3R)-2,3-dihydroxy-3-methylpentanoate + NADP(+) = (S)-2-ethyl-2-hydroxy-3-oxobutanoate + NADPH + H(+) [RHEA:13493]
  Cofactors: Mg(2+)
  Evidence for the pathway: by sequence model
Step 3 of 4: Dihydroxy-acid dehydratase, gene ilvD (Csal_2664), UniProt Q1QU47, EC 4.2.1.9
  (2R)-2,3-dihydroxy-3-methylbutanoate => 3-methyl-2-oxobutanoate + H2O [RHEA:24809]
  (2R,3R)-2,3-dihydroxy-3-methylpentanoate => (S)-3-methyl-2-oxopentanoate + H2O [RHEA:27694]
  Cofactors: [2Fe-2S] cluster, Mg(2+)
  Function: Functions in the biosynthesis of branched-chain amino acids. Catalyzes the dehydration of (2R,3R)-2,3-dihydroxy-3-methylpentanoate (2,3-dihydroxy-3-methylvalerate) into 2-oxo-3-methylpentanoate (2-oxo-3-methylvalerate) and of (2R)-2,3-dihydroxy-3-methylbutanoate (2,3-dihydroxyisovalerate) into 2-oxo-3-methylbutanoate (2-oxoisovalerate), the penultimate precursor to L-isoleucine and L-valine, respectively.
  Evidence for the pathway: by sequence model

Pathway: L-valine biosynthesis (amino-acid biosynthesis) in Chromohalobacter israelensis (strain ATCC BAA-138 / DSM 3043 / CIP 106854 / NCIMB 13768 / 1H11) (Chromohalobacter salexigens).
